Receptor: PARD6A
Organism: Homo sapiens
Protein name: Partitioning defective 6 homolog alpha

Ligands in cell-cell communication lists:
LRRC4 (Leucine-rich repeat-containing protein 4): listed by Cellinker (via LIANA)